MNXR104045: RN0002

Reaction: (6S)-5,6,7,8-tetrahydrofolate (MNXM1103936) + L-selenomethionine (MNXM1676) = (6S)-5-methyl-5,6,7,8-tetrahydrofolate (MNXM1363963) + L-selenohomocysteine (MNXM733066)
Mass and charge balanced.
Compounds:
- (6S)-5,6,7,8-tetrahydrofolate (MNXM1103936; chebi:57453), C19H21N7O6, charge -2, SMILES NC1=NC2=C(N[C@@H](CNC3=CC=C(C(=O)N[C@@H](CCC(=O)[O-])C(=O)[O-])C=C3)CN2)C(=O)N1
- L-selenomethionine (MNXM1676; chebi:62621), C5H11NO2Se, charge 0, SMILES C[Se]CC[C@H]([NH3+])C(=O)[O-]
- (6S)-5-methyl-5,6,7,8-tetrahydrofolate (MNXM1363963; chebi:18608), C20H23N7O6, charge -2, SMILES CN1C2=C(N=C(N)NC2=O)NC[C@@H]1CNC1=CC=C(C(=O)N[C@@H](CCC(=O)[O-])C(=O)[O-])C=C1
- L-selenohomocysteine (MNXM733066; chebi:84850), C4H9NO2Se, charge 0, SMILES [NH3+][C@@H](CC[SeH])C(=O)[O-]

The same reaction in each source database:
- BiGG RN0002N (RN0002): H+ + Selenomethionine + 5,6,7,8-Tetrahydrofolate = 5-Methyltetrahydrofolate + Selenohomocysteine
- BiGG RN0002R (RN0002): H+ + Selenomethionine + 5,6,7,8-Tetrahydrofolate = 5-Methyltetrahydrofolate + Selenohomocysteine
